Ankrah2021 - Genome scale metabolic model of Drosophila gut microbe Acetobacter tropicalis (BioModels MODEL2002040004): Galactose metabolism
Organism: Acetobacter tropicalis
5 reactions and 7 genes.

1. UTP-glucose-1-phosphate uridylyltransferase (irreversible) (GALUi), EC 2.7.7.9
   D-Glucose 1-phosphate + H+ + UTP => Diphosphate + UDP glucose  (cytoplasm)
   Genes: AtDm6_2916

2. UDPglucose 4-epimerase (UDPG4E), EC 5.1.3.2
   UDP glucose <=> UDPgalactose  (cytoplasm)
   Genes: AtDm6_0320 or AtDm6_3263 or AtDm6_1802 or AtDm6_3478

3. UDPgalactopyranose mutase (UDPGALM), EC 5.4.99.9
   UDPgalactose => UDP-D-galacto-1,4-furanose  (cytoplasm)
   Genes: AtDm6_2460

4. UDP N acetylglucosamine 4 epimerase (UAG4E), EC 5.1.3.2
   UDP-N-acetyl-D-glucosamine <=> UDP-N-acetyl-D-galactosamine  (cytoplasm)
   Genes: AtDm6_0320 or AtDm6_3263 or AtDm6_1802 or AtDm6_3478

5. Aldose 1-epimerase (galactose) (GALM2), EC 5.1.3.3
   beta D-Galactose => D-Galactose  (periplasm)
   Genes: AtDm6_0679